Initiation of coagulation cascade (part 1 of 2)

Organism: Homo sapiens
Source: Reactome R-HSA-9769735

Part of: Coagulation pathway

The initiation phase of coagulation proceeds through the tissue factor (TF)-mediated generation of a small amount of thrombin on the plasma membrane surfaces of TF-bearing cells (e.g., fibroblasts, smooth muscle cells and pericytes) (reviewed by Rao LVM & Pendurthi UR 2012; Grover SP & Mackman N 2018). Additionally, activated cells (e.g., polarized macrophages) and apoptotic cells, along with certain cancer cells, release TF-bearing extracellular vesicles (EVs) with procoagulant activity (Hohensinner PJ et al., 2021; reviewed by Hisada Y et al., 2022; Sachetto ATA et al., 2023). TF is predominantly maintained in a cryptic, coagulant-inactive state on the surfaces of resting cells or EVs (Schecter AD et al. 1997; Bach RR 2006; Kothari H et al. 2013; Grover SP & Mackman N 2018). Upon tissue injury or inflammation TF is converted into its procoagulant isoform at the membrane surface. Ca²⁺-dependent exposure of phosphatidylserine (PS), hydrolysis of sphingomyelin (SM) and thiol-disulfide exchange within TF are thought to synergistically contribute to the activation of TF on the outer plasma membrane (Langer F & Ruf W 2014; Ansari SA et al. 2019). Activated TF becomes exposed to circulating blood and the extracellular part of TF binds both the zymogen factor VII (FVII) and its active serine protease form FVIIa with very high affinity and specificity (Vadivel K& Bajaj SP 2012; Prasad R & Sen P 2018). The TF:FVIIa complex initiates the coagulation protease cascade by converting zymogens FIX and FX to active proteases FIXa and FXa, which are involved in the generation of thrombin.
Aberrant expression of TF is associated with various coagulopathies. For example, the procoagulant properties of EVs bearing TF may contribute to thrombosis and disseminated intravascular coagulation in pathophysiologic conditions such as cancer, sepsis, and infection (reviewed by Mackman N et al., 2021; Hisada Y et al., 2022; Sachetto ATA et al., 2023).
PMID: 28150568, 30861549, 37012986, 16397140, 24452853, 29437578, 34418279, 9410905, 23621622, 30919939, 35708588, 22652793, 31974204, 23006890

Steps in order, 18 in all:

Step 1. sequestered tissue factor -> tissue factor
Tissue factor (TF), also known as thromboplastin, factor III (FIII) or CD142, is an integral transmembrane glycoprotein, that functions as a co-factor for coagulation factor VII (FVII) and FVIIa (Broze GJ et al. 1985; Nemerson Y & Repke D 1985; Rao LV & Rapaport SI 1988). The TF:FVIIa complex initiates the coagulation protease cascade by converting the zymogens FIX and FX to the active proteases FIXa and FXa. TF is expressed on the surface of several cell types, such as smooth muscle cells, located in subendothelial structures throughout the vasculature, and it is normally not in contact with circulating blood, where other coagulation factors are present in their inactivated forms (Drake TA et al. 1989; Wilcox JN et al. 1989; Fleck RA et al. 1990). Upon vascular injury, through physical damage of the endothelial layer of the blood vessel, TF becomes exposed to circulating blood and the extracellular part of TF binds FVII with very high affinity and specificity to initiate the clotting cascade. Microbial infection and inflammatory response can also induce TF expression in circulating blood cells and vascular endothelial cells (van den Eijnden MM et al. 1997; Osterud B & Bjorklid E 2012). It is believed that the induced expression of TF by monocytes in response to infection may help to limit the dissemination of pathogens by trapping them inside clots (van der Poll T & Herwald H 2014).
The vast majority of the TF expressed on the surfaces of resting cells is maintained in a cryptic, coagulant-inactive state (Schecter AD et al. 1997; Bach RR 2006; Kothari H et al. 2013; Grover SP & Mackman N 2018). This cryptic TF can bind to FVIIa, but the formed TF:FVIIa complex fails to activate FIX and FX (Rao LV & Pendurthi UR 2012). Upon tissue injury or inflammation TF is converted into its procoagulant isoform at the cell surface. Several mechanisms have been proposed for TF activation or decryption. These include Ca²⁺-dependent exposure of phosphatidylserine (PS) on the outer plasma membrane as a result of reduced lipid flippase activity, protein disulfide isomerase (PDI)-mediated thiol-disulfide exchange reaction that affects the allosteric disulfide bond in TF (Rao LV & Pendurthi UR 2012; Grover SP & Mackman N 2018; Ansari SA et al. 2019). In addition, the presence of sphingomyelin (SM) in the outer leaflet of the plasma membrane inhibits TF procoagulant activity on the cell surface of resting cells (Wang J et al. 2017). Acid-sphingomyelinase (ASM)-mediated hydrolysis of SM removes the inhibitory effect of SM on TF activity, thus leading to TF decryption (Wang J, et al. 2017; Ansari SA et al. 2019). It has been suggested that SM hydrolysis, PS externalization and thiol-disulphide exchange pathways synergistically contribute to the activation of TF (Langer F & Ruf W 2014; Ansari SA et al. 2019).
The Reactome event describes exposure of TF sequestered in the wall of a blood vessel to flowing blood.
F3 → PalmC, 2HC-F3
Compartment: plasma membrane
Where:
  PalmC, 2HC-F3: with S-palmitoyl-L-cysteine at 277, L-cystine (cross-link) at 218
PMID: 2704749, 24696161, 30861549, 2237820, 2719077, 9241745, 3928626, 22201871, 16397140, 24452853, 29437578, 4082113, 9410905, 23621622, 3261869, 23006890, 28758160
Next: step 2, step 17

Step 2. formation of TF:F7a complex
Tissue factor exposed at the endothelial cell surface forms a Ca2+-dependent complex with factor VIIa (FVIIa, activated FVII) from the plasma (Butenas S et al. 1994; Sabharwal AK et al. 1995; Banner DW et al. 1996; Bajaj SP et al. 2006; Persson E & Olsen OH 2011; Madsen JJ et al. 2015). FVIIa is allosterically activated by TF, which increases the amidolytic activity of FVIIa by restructuring the active site region (Komiyama Y et al., 1990; Butenas S et al. 1994; Higashi S et al. 1996; Sorensen AB et al. 2019). FVIIa, bound to TF at the endothelial cell surface, catalyzes the formation of activated factor IXa (FIXa) and FXa with high efficiency leading to thrombin generation and fibrin formation (Vadivel K & Bajaj SP 2012).
F7a [extracellular region] + PalmC, 2HC-F3 [plasma membrane] → TF:F7a [plasma membrane]
Activated by: Ca2+ [extracellular region]
Where:
  F7a = complex of Ca2+, 10xCbxE-F7, F7(213-466)
  10xCbxE-F7: with L-gamma-carboxyglutamic acid at 95, L-gamma-carboxyglutamic acid at 89, L-gamma-carboxyglutamic acid at 86, L-gamma-carboxyglutamic acid at 85, L-gamma-carboxyglutamic acid at 80, L-gamma-carboxyglutamic acid at 79, L-gamma-carboxyglutamic acid at 76, L-gamma-carboxyglutamic acid at 74, L-gamma-carboxyglutamic acid at 67, L-gamma-carboxyglutamic acid at 66
  TF:F7a = complex of PalmC, 2HC-F3, factor VIIa
  factor VIIa = complex of 10xCbxE-F7, Ca2+, F7(213-466)
PMID: 8900128, 21622226, 31003762, 25403348, 22652793, 8136382, 8598903, 16757484, 7797546, 2248955
Next: step 3, step 14

Step 3. TF:FVIIa converts FX to FXa
This Reactome event describes binding of factor X (FX) to the tissue factor (TF) : factor VIIa (FVIIa) complex, followed by cleavage and activation of FX within the ternary complex TF:VIIa:FX. The amino terminal part of the heavy chain of FX, the FX activation peptide (183-234), is released (this peptide has no known function).
The proteolytic activity of FVIIa is allosterically induced upon binding to TF exposed on the membrane surfaces of TF-bearing cells at sites of vascular injury (Bach R et al., 1986; Nakagaki T et al., 1991; Butenas S et al., 1996; Banner DW et al., 1996; Higashi S et al., 1996; Riewald M & Ruf W 2001; Kelley RF et al., 2004; Bajaj SP et al., 2006; Persson E & Olsen OH 2011; Madsen JJ et al., 2015; Sorensen AB et al., 2019; Madsen JJ & Olsen OH 2021). At the endothelial cell surface, TF:FVIIa catalyzes the formation of activated factors IXa (FIXa, F9a) and FXa (F10a) (Komiyama Y et al., 1990; reviewed in Vadivel K & Bajaj SP 2012). The phospholipid composition in the cell membrane regulates pro-coagulant activity of TF:FVIIa (Shaw AW et al., 2007; Muller MP et al., 2022). The TF:FVII zymogen complex has low (comparing to TF:FVIIa) but measurable proteolytic activity on factor X, suggesting that this complex can initiate the TF-dependent clotting at earlier stages through a generation of a small amount of factor Xa, which in turn catalyzes the proteolytic activation of FVII (Rao LV et al. 1986; reviewed by Rao LV & Rapaport SI 1988; Nemerson Y 1988). As factor VIIa accumulates, the formed TF:FVIIa complexes accelerate the process of FXa generation through a reciprocal activation of FXa and FVIIa, each one acting on the other. Upon activation, FXa can remain associated with the TF:FVIIa (or TF:FVII) complex, forming the ternary complexes TF:VII:FXa and TF:VIIa:FXa (Norledge BV et al., 2003; Venkateswarlu D et al., 2003; reviewed by Ruf W 2021). The docking models suggest that TF interacts with the gamma-carboxyglutamic acid (Gla) domain and epidermal growth factor (EGF)-like 1 domain of FX, while serine protease (SP) domain of FVII/FVIIa interacts with the Gla, EGF-2, and SP domains of FX. These interactions allow for the alignment of the active site of FVIIa with the substrate, leading to the cleavage of FX (Norledge BV et al., 2003; Venkateswarlu D et al., 2003; reviewed in Lee CJ et al., 2010; Vadivel K & Bajaj SP 2012). Besides generation of FXa, this ternary complex (1) proteolytically activates FVIII and thereby promotes the TF-independent mode of the clotting cascade, (2) activates protease-activated receptors (PARs) 1 and 2, influencing immune responses and inflammation, (3) and regulates the formation of the quaternary TF:FVIIa:FXa:TFPI complex with TF pathway inhibitor (TFPI), which blocks activities of both FXa and FVIIa (reviewed in Ruf W 2021).
Ca2+ [extracellular region] + factor X [extracellular region] + TF:F7a [plasma membrane] → F10(183-234) [extracellular region] + TF:FVIIa:FXa [plasma membrane]
Catalysed by: TF:F7a [plasma membrane], serine-type endopeptidase activity (EC 3.4.21.-)
Activated by: APLs [external side of plasma membrane]
Where:
  factor X = complex of F10(183-488), 11xCbxE-3D-F10(41-179)
  11xCbxE-3D-F10(41-179): with L-gamma-carboxyglutamic acid at 79, L-gamma-carboxyglutamic acid at 72, L-gamma-carboxyglutamic acid at 69, L-gamma-carboxyglutamic acid at 66, L-gamma-carboxyglutamic acid at 65, L-gamma-carboxyglutamic acid at 60, L-gamma-carboxyglutamic acid at 59, L-gamma-carboxyglutamic acid at 56, L-gamma-carboxyglutamic acid at 54, L-gamma-carboxyglutamic acid at 47, L-gamma-carboxyglutamic acid at 46, (2S,3R)-3-hydroxyaspartic acid at 103
  TF:FVIIa:FXa = complex of FXa, TF:F7a
  FXa = complex of F10(235-488), 20 Ca2+, 11xCbxE-3D-F10(41-179)
  APLs = any of PE, PS
  PE = phosphatidylethanolamine zwitterion
  PS = 3-sn-phosphatidyl-L-serine
PMID: 8900128, 14750502, 3527261, 1932002, 31003762, 14579355, 20156644, 33893900, 17200119, 6980899, 2248955, 33917935, 11438726, 21622226, 25403348, 3261869, 3275472, 22652793, 35853076, 8598903, 14756558, 16757484, 3488776, 8639673
Next: step 4, step 16, step 5
Leads on, in another pathway, to: TFPIα:FV intermediate:PROS1 binds TF:FVIIa:FXa (in Regulation of clotting cascade); TFPIβ binds TF:FVIIa:FXa (in Regulation of clotting cascade)

Step 4. FVII is activated within TF:FVII:FXa
Upon vessel damage, tissue factor (TF), factor VII (FVII), and FX form a ternary complex (Riewald M & Ruf W 2001; Norledge BV et al., 2003; Venkateswarlu D et al., 2003; reviewed in Lee CJ et al., 2010; Vadivel K & Bajaj SP 2012). Within this complex, FVII and FX reciprocally activate each other via proteolytic cleavage generating activated FVIIa and FXa. Once activated, FXa can remain associated with TF:FVII or may dissociate from TF:VII:FXa and TF:VIIa:FXa (Norledge BV et al., 2003; Venkateswarlu D et al., 2003).
This Reactome event shows the release of FXa from the TF:FVII:FXa complex. When released, soluble FXa binds to factor V (FV). The resulting prothrombinase FXa:FVa complex cleaves prothrombin (factor II) to thrombin (factor IIa), a key enzyme that further catalyzes the conversion of fibrinogen to fibrin, leading to the formation of a stable blood clot.
TF:FVII:FXa → TF:FVIIa:FXa
Compartment: plasma membrane
Catalysed by: TF:FVII:FXa, serine-type endopeptidase activity (active unit: FXa) (EC 3.4.21.-)
Where:
  TF:FVII:FXa = complex of FXa, TF:F7
  TF:F7 = complex of 10xCbxE-F7(61-466), Ca2+, PalmC, 2HC-F3
  10xCbxE-F7(61-466): with L-gamma-carboxyglutamic acid at 95, L-gamma-carboxyglutamic acid at 89, L-gamma-carboxyglutamic acid at 86, L-gamma-carboxyglutamic acid at 85, L-gamma-carboxyglutamic acid at 80, L-gamma-carboxyglutamic acid at 79, L-gamma-carboxyglutamic acid at 76, L-gamma-carboxyglutamic acid at 74, L-gamma-carboxyglutamic acid at 67, L-gamma-carboxyglutamic acid at 66
PMID: 11438726, 14750502, 14579355, 22652793, 20156644
Next: step 16, step 5
Leads on, in another pathway, to: TFPIα:FV intermediate:PROS1 binds TF:FVIIa:FXa (in Regulation of clotting cascade); TFPIβ binds TF:FVIIa:FXa (in Regulation of clotting cascade)

Step 5. TF:FVIIa:FXa ->TF:FVIIa + FXa
At the site of the vessel wall damage, tissue factor (TF), factor VII (FVII), and FX form a ternary complex (Riewald M & Ruf W 2001; Norledge BV et al., 2003; Venkateswarlu D et al., 2003; reviewed in Rapaport SI & Rao LV, 1995; Lee CJ et al., 2010; Vadivel K & Bajaj SP 2012). Within this complex, FVII and FX reciprocally activate each other via proteolytic cleavage generating activated FVIIa and FXa. Once activated, FXa can remain associated with TF:FVII or may dissociate from TF:VII:FXa and TF:VIIa:FXa (Norledge BV et al., 2003; Venkateswarlu D et al., 2003).
This Reactome event shows the release of FXa from the TF:FVII:FXa complex. When released, soluble FXa binds to factor V (FV). The resulting prothrombinase FXa:FVa complex cleaves prothrombin (factor II) to thrombin (factor IIa), a key enzyme that further catalyzes the conversion of fibrinogen to fibrin, leading to the formation of a stable blood clot.
TF:FVIIa:FXa [plasma membrane] → factor Xa [extracellular region] + TF:F7a [plasma membrane]
Where:
  factor Xa = complex of 20 Ca2+, 11xCbxE-3D-F10(41-179), F10(235-488)
PMID: 11438726, 14750502, 14579355, 8578528, 22652793, 20156644
Next: step 10, step 3, step 6, step 14, step 11, step 13, step 7, step 9

Step 6. activation of factor VII
Coagulation factor VII (FVII) circulates in plasma mostly in the zymogen form (Morrissey JH et al. 1993). During the initiation stage of coagulation, activated factor Xa (FXa) catalyzes the proteolytic activation of FVII from plasma (Rao LV et al. 1986; reviewed by Nemerson Y 1988). As factor VIIa accumulates, the formed TF:FVIIa complex accelerates the process of FXa generation through a reciprocal activation of FXa and FVIIa toward each other. A frequent human FVII A354V variant affects both activation of FVII by FXa and activation of FX by FVIIa (Toso R et al., 2002; Fromovich-Amit Y et al., 2004).
This Reactome event shows cleavage of plasma zymogen FVII by soluble FXa between R212 and I213 in the region connecting the EGF2 and protease domains. This cleavage produces a two-chain FVIIa molecule, comprising FVII light chain (61-212) and FVII heavy chain (213-466), linked by disulfide bonds.
Factor VII:Ca2+ → F7a
Compartment: extracellular region
Catalysed by: factor Xa, serine-type endopeptidase activity (EC 3.4.21.-)
Where:
  Factor VII:Ca2+ = complex of Ca2+, 10xCbxE-F7(61-466)
PMID: 8427965, 3275472, 15456489, 11931672, 3488776, 8639673
Next: step 2

Step 7. prothrombin -> activated thrombin (factor IIa) + thrombin activation peptide (Xa catalyst)
Factor Xa catalyzes the activation of small amounts of thrombin. The amino terminal portion of prothrombin is released as an activation peptide, which can be cleaved further by activated thrombin. Neither the full-length activation peptide nor its cleavage products have known functions.
Factor Xa (aka Factor X heavy chain), a cleavage product of coagulation factor X (F10), is a vitamin K-dependent glycoprotein able to convert prothrombin to thrombin during the blood clotting process. Factor Xa is a target for direct oral anticoagulant (DOAC) drugs that are direct factor Xa inhibitors (the so-called 'xabans') and used in the treatment and prevention of thromboembolic disorders (Galanis et al. 2014). Rivaroxaban (brand name Xarelto) binds to and inhibits both free factor Xa and factor Xa bound in the prothrombinase complex (Va:Xa) (Roehrig et al. 2005). Rivaroxaban was the first medically approved drug of this class (Abrams & Emerson 2009, Misselwitz et al. 2011). In patients with non-valvular atrial fibrillation, 'xabans' appears to be as effective as warfarin in preventing nonhemorrhagic strokes and embolic events (Patel et al. 2011, Gomez-Outes et al. 2013). The most serious side-effect of rivaroxaban is GI bleeding, and with there being no antidote for rivaroxaban, bleeding events can be difficult to manage (Siegal et al. 2014). Other 'xabans' such as apixaban (Bhanwra & Ahluwalia 2014), edoxaban (Minor et al. 2015), eribaxaban (Bondarenko et al. 2013) and betrixaban (Zhang et al. 2009) share a similar mechanism of action to rivaroxaban (Nutescu et al. 2016). Unlike warfarin, the 'xabans' exhibit a predictable dose response and do not require routine coagulation monitoring.
10xCbxE-F2 → FIIa + 10xCbxE-F2(44-327)
Compartment: extracellular region
Catalysed by: factor Xa, serine-type endopeptidase activity (EC 3.4.21.-)
Inhibited by: factor Xa:Factor Xa inhibitors [plasma membrane]
Where:
  10xCbxE-F2: with L-gamma-carboxyglutamic acid at 75, L-gamma-carboxyglutamic acid at 72, L-gamma-carboxyglutamic acid at 69, L-gamma-carboxyglutamic acid at 68, L-gamma-carboxyglutamic acid at 63, L-gamma-carboxyglutamic acid at 62, L-gamma-carboxyglutamic acid at 59, L-gamma-carboxyglutamic acid at 57, L-gamma-carboxyglutamic acid at 50, L-gamma-carboxyglutamic acid at 49
  FIIa = complex of 6 Ca2+, F2(364-622), F2(315-363)
  10xCbxE-F2(44-327): with L-gamma-carboxyglutamic acid at 75, L-gamma-carboxyglutamic acid at 72, L-gamma-carboxyglutamic acid at 69, L-gamma-carboxyglutamic acid at 68, L-gamma-carboxyglutamic acid at 63, L-gamma-carboxyglutamic acid at 62, L-gamma-carboxyglutamic acid at 59, L-gamma-carboxyglutamic acid at 57, L-gamma-carboxyglutamic acid at 50, L-gamma-carboxyglutamic acid at 49
  factor Xa:Factor Xa inhibitors = complex of factor Xa, Factor Xa inhibitors
  Factor Xa inhibitors = any of apixaban, betrixaban, edoxaban, Xarelto, eribaxaban
  apixaban = apixaban [Guide to Pharmacology:6390]
  betrixaban = betrixaban [Guide to Pharmacology:9602]
  edoxaban = edoxaban [Guide to Pharmacology:7575]
  Xarelto = rivaroxaban [Guide to Pharmacology:6388]
  eribaxaban = eribaxaban [Guide to Pharmacology:7408]
PMID: 25352938, 14982929
Leads on, in another pathway, to: factor V -> factor Va + factor V activation peptide (thrombin catalyst) (in Amplification and propagation of coagulation cascade)

Step 8. factor V -> factor Va intermediate + factor V activation peptide (thrombin catalyst)
Coagulation factor V (FV, encoded by the F5 gene) is activated by proteolytic cleavage at Arg737, Arg1046, and Arg1573. In the early phase of coagulation this cleavage is catalyzed by either activated factor X (FXa) or trace amounts of thrombin (FIIa) (Monkovic DD & Tracy PB, 1990; Thorelli E et al., 1997; Brummel KE et al., 2002; Orfeo T et al., 2004; Schuijt TJ et al., 2013; Maag A et al., 2022; reviewed by Camire RM & Bos MHA, 2009). Meizothrombin, an intermediate in prothrombin (FII) activation, may also contribute to the FV activation during the initiation phase (Tans G et al., 1994). However, the cleavage of FV by meizothrombin occurs at a slower rate compared to thrombin (FIIa) due to the covalent linkage of its N-terminal pro-piece, which impairs the function of anion-binding exosite 2 (ABE2), a critical exosite for efficient FV activation (Bradford HN & Krishnaswamy S 2019).
FV circulates in the blood as an inactive procofactor composed of the following domains: A1-A2-B-A3-C1-C2. The B domain maintains FV in its inactive state via an electrostatic interaction between its basic region (BR) and acidic region (AR) (Bos MH & Camire RM, 2012; Camire RM, 2016; Dahlbäck B et al., 2017; Ruben EA et al., 2021; Mohammed BM et al., 2024). FV proteolysis at Arg737, Arg1046, and Arg1573, releases the inhibitory B domain, which separates the heavy FV (29–737) and light FV (1574–2224) chains (Monkovic DD & Tracy PB, 1990; Thorelli E et al., 1997; Orfeo T et al., 2004; Toso R & Camire RM 2004; Schuijt TJ et al., 2013; Maag A et al., 2022; reviewed by Camire RM & Bos MHA, 2009). The B domain of FV is cleaved sequentially, generating partially activated FVa intermediate forms that retain the acidic region (AR) (Steen M & Dahlbäck B 2002; Dahlbäck B, 2023). This process begins with cleavage at Arg737 and Arg1046, catalyzed during the initiation phase of coagulation by either activated factor X (FXa) or trace amounts of thrombin. This cleavage removes the N-terminal region of the B domain (FV (738-1046)), disrupting the inhibitory BR-AR interaction, exposing the AR, and enhancing the prothrombinase activity of FV intermediates. At this stage, partially cleaved FV intermediates are procoagulant-active but remain regulated by tissue factor pathway inhibitor α (TFPIα), which prevents full activation of FV, inhibiting its prothrombinase cofactor activity (Wood JP et al., 2013; van Doorn P et al., 2017; Petrillo T et al., 2021; Mohammed BM et al., 2024). The final cleavage at Arg1573 (catalyzed mostly by thrombin) completely removes the B domain, fully converting FV into its activated form, FVa, which exhibits high-affinity binding to FXa (Bunce MW et al., 2013; Bos MHA & Camire RM, 2012; Ruben EA et al., 2021; Mohammed BM et al., 2023, 2024). FVa binds FXa in the presence of calcium ions to form the prothrombinase complex (FVa:FXa) on the cell surface, where FVa:FXa converts factor II (FII) to thrombin (FIIa) (Mann KG et al., 1988; reviewed by Stoilova-McPhie S, 2021).
This Reactome event describes the cleavage of procofactor FV (29–2224) at Arg737 and Arg1046, catalyzed by trace amounts of thrombin, producing FV intermediates during the initiation phase (Monkovic DD & Tracy PB, 1990; Brummel KE et al., 2002; Orfeo T et al., 2004; reviewed by Camire RM & Bos MHA, 2009). The N-terminal region of the inhibitory B domain, FV (738–1046), is released, while the C-terminal acidic region of the B domain remains attached to the FV light chain, forming the FV (1047–2224) polypeptide.
F5 → F5(738-1046) + FVa intermediate
Compartment: extracellular region
Catalysed by: FIIa, serine-type endopeptidase activity (EC 3.4.21.-)
Where:
  FVa intermediate = complex of Ca2+, F5(29-737), F5(1047-2224)
PMID: 28671348, 12163491, 34773381, 38007061, 2322551, 27801970, 12070020, 30578302, 15004010, 33252728, 8206891, 22707727, 24014022, 27405668, 33684942, 9249003, 33376137, 14982929, 3052293, 24127605, 36862974, 23817575, 36746318, 19765210
Next: step 10, step 13
Leads on, in another pathway, to: TFPIα binds FV intermediate and protein S (in Regulation of clotting cascade)

Step 9. factor V -> factor Va intermediate + factor V activation peptide (FXa catalyst)
This Reactome event describes proteolysis of factor V (FV (29-2224)) catalyzed by activated factor X (FXa), which cleaves FV preferentially at Arg737 and Arg1046, producing FV intermediates during the initiation phase. The N-terminal region of the inhibitory B domain, FV (738-1046) is released, while the C-terminal acidic region of the B domain remains attached to the FV light chain, forming a FV (1047-2224) polypeptide. Thrombin (FIIa), even in trace amounts, may also contribute to the conversion of FV to FVa in the early stages of coagulation, cleaving all three sites (including Arg1573) (Brummel KE et al., 2002; Orfeo T et al., 2004; reviewed by Camire RM & Bos MHA, 2009).
Factor V (FV, encoded by the F5 gene) circulates in the blood as an inactive procofactor composed of the following domains: A1-A2-B-A3-C1-C2. The B domain maintains FV in its inactive state via an electrostatic interaction between its basic region (BR) and acidic region (AR) (Bos MH & Camire RM, 2012; Camire RM, 2016; Dahlbäck B et al., 2017; Ruben EA et al., 2021; Mohammed BM et al., 2024). Activation of FV involves proteolytic cleavage at Arg737, Arg1046, and Arg1573, releasing the inhibitory B domain, which separates the heavy FV (29–737) and light FV (1574–2224) chains of FV (Monkovic DD & Tracy PB, 1990; Thorelli E et al., 1997; Orfeo T et al., 2004; Toso R et al., 2004; Schuijt TJ et al., 2013; Maag A et al., 2022; reviewed by Camire RM & Bos MHA, 2009). In the early phase of coagulation, FV is proteolytically cleaved by either activated factor X (FXa) (Monkovic DD & Tracy PB, 1990; Thorelli E et al., 1997; Schuijt TJ et al., 2013; Maag A et al., 2022) or thrombin (FIIa) (Monkovic DD & Tracy PB, 1990; Brummel KE et al., 2002; Orfeo T et al., 2004; reviewed by Camire RM & Bos MHA, 2009). Meizothrombin, an intermediate in prothrombin (FII) activation, may also convert FV to FVa during this phase (Tans G et al., 1994; Bradford HN & Krishnaswamy S, 2019).
The B domain of FV is cleaved sequentially generating partially activated FVa intermediate forms that retain the acidic region (AR) (Steen M & Dahlbäck B 2002; Dahlbäck B, 2023). Cleavage at Arg737 and Arg1046 is catalyzed by either FXa or thrombin. This cleavage removes the N-terminal region of the B domain (FV (738-1046)), disrupting the inhibitory BR-AR interaction, exposing the AR, and enhancing the prothrombinase activity of FV intermediates. At this stage, partially cleaved FV intermediates are procoagulant-active but remain regulated by tissue factor pathway inhibitor α (TFPIα), which binds to exposed AR of the FVa intermediates with high affinity (Wood JP et al., 2013; Petrillo T et al., 2021; Mohammed BM et al., 2024). The interaction of TFPIα with FVa intermediate prevents cleavage of FV intermediate species at Arg1573 (van Doorn P et al., 2017), inhibiting FV prothrombinase cofactor activity during the initiation phase of coagulation. The final cleavage at Arg1573 (catalyzed mostly by thrombin) completely removes the B domain, fully converting FV into its activated form, FVa, which exhibits increased binding affinity to FXa (Bunce MW et al., 2013; Bos MHA & Camire RM, 2012; Mohammed BM et al., 2023, 2024). FVa binds FXa in the presence of calcium ions to form the prothrombinase complex (FVa:FXa) on the cell surface, where FVa:FXa converts factor II (FII) to thrombin (FIIa) (Mann KG et al., 1988; reviewed by Stoilova-McPhie S, 2021). Lacking the AR, FVa is no longer subject to inhibition by TFPIα, though it remains sensitive to inactivation by activated protein C (APC).
F5 → F5(738-1046) + FVa intermediate
Compartment: extracellular region
Catalysed by: factor Xa, serine-type endopeptidase activity (EC 3.4.21.-)
Inhibited by: FXa:SERPINC1:HS [plasma membrane] (active unit: SERPINC1)
Where:
  FXa:SERPINC1:HS = complex of factor Xa, ATIII:HS
  ATIII:HS = complex of SERPINC1, HSPGs
  HSPGs = any of HS(1)-PGs, HS(2)-PGs, HS(3)-PGs, HS(4)-PGs, HS(5)-PGs, HS/HPIN-PGs
  HS(1)-PGs = any of HS(1)-AGRN, HS(1)-GPC1, HS(1)-GPC2, HS(1)-GPC3, HS(1)-GPC4, HS(1)-GPC5, HS(1)-GPC6, HS(1)-HSPG2, HS(1)-SDC1, HS(1)-SDC2, HS(1)-SDC3, HS(1)-SDC4
  HS(1)-AGRN: with O-xylosyl-L-serine
  HS(1)-GPC1: with O-xylosyl-L-serine
  HS(1)-GPC2: with O-xylosyl-L-serine
  HS(1)-GPC3: with O-xylosyl-L-serine
  HS(1)-GPC4: with O-xylosyl-L-serine
  HS(1)-GPC5: with O-xylosyl-L-serine
  HS(1)-GPC6: with O-xylosyl-L-serine
  HS(1)-HSPG2: with O-xylosyl-L-serine
  HS(1)-SDC1: with O-xylosyl-L-serine
  HS(1)-SDC2: with O-xylosyl-L-serine
  HS(1)-SDC3: with O-xylosyl-L-serine
  HS(1)-SDC4: with O-xylosyl-L-serine
  HS(2)-PGs = any of HS(2)-AGRN, HS(2)-GPC1, HS(2)-GPC2, HS(2)-GPC3, HS(2)-GPC4, HS(2)-GPC5, HS(2)-GPC6, HS(2)-HSPG2, HS(2)-SDC1, HS(2)-SDC2, HS(2)-SDC3, HS(2)-SDC4
  HS(2)-AGRN: with O-xylosyl-L-serine
  HS(2)-GPC1: with O-xylosyl-L-serine
  HS(2)-GPC2: with O-xylosyl-L-serine
  HS(2)-GPC3: with O-xylosyl-L-serine
  HS(2)-GPC4: with O-xylosyl-L-serine
  HS(2)-GPC5: with O-xylosyl-L-serine
  HS(2)-GPC6: with O-xylosyl-L-serine
  HS(2)-HSPG2: with O-xylosyl-L-serine
  HS(2)-SDC1: with O-xylosyl-L-serine
  HS(2)-SDC2: with O-xylosyl-L-serine
  HS(2)-SDC3: with O-xylosyl-L-serine
  HS(2)-SDC4: with O-xylosyl-L-serine
  HS(3)-PGs = any of HS(3)-AGRN, HS(3)-GPC1, HS(3)-GPC2, HS(3)-GPC3, HS(3)-GPC4, HS(3)-GPC5, HS(3)-GPC6, HS(3)-HSPG2, HS(3)-SDC1, HS(3)-SDC2, HS(3)-SDC3, HS(3)-SDC4
  HS(3)-AGRN: with O-xylosyl-L-serine
  HS(3)-GPC1: with O-xylosyl-L-serine
  HS(3)-GPC2: with O-xylosyl-L-serine
  HS(3)-GPC3: with O-xylosyl-L-serine
  HS(3)-GPC4: with O-xylosyl-L-serine
  HS(3)-GPC5: with O-xylosyl-L-serine
  HS(3)-GPC6: with O-xylosyl-L-serine
  HS(3)-HSPG2: with O-xylosyl-L-serine
  HS(3)-SDC1: with O-xylosyl-L-serine
  HS(3)-SDC2: with O-xylosyl-L-serine
  HS(3)-SDC3: with O-xylosyl-L-serine
  HS(3)-SDC4: with O-xylosyl-L-serine
  HS(4)-PGs = any of HS(4)-AGRN, HS(4)-GPC1, HS(4)-GPC2, HS(4)-GPC3, HS(4)-GPC4, HS(4)-GPC5, HS(4)-GPC6, HS(4)-HSPG2, HS(4)-SDC1, HS(4)-SDC2, HS(4)-SDC3, HS(4)-SDC4
  HS(4)-AGRN: with O-xylosyl-L-serine
  HS(4)-GPC1: with O-xylosyl-L-serine
  HS(4)-GPC2: with O-xylosyl-L-serine
  HS(4)-GPC3: with O-xylosyl-L-serine
  HS(4)-GPC4: with O-xylosyl-L-serine
  HS(4)-GPC5: with O-xylosyl-L-serine
  HS(4)-GPC6: with O-xylosyl-L-serine
  HS(4)-HSPG2: with O-xylosyl-L-serine
  HS(4)-SDC1: with O-xylosyl-L-serine
  HS(4)-SDC2: with O-xylosyl-L-serine
  HS(4)-SDC3: with O-xylosyl-L-serine
  HS(4)-SDC4: with O-xylosyl-L-serine
  HS(5)-PGs = any of HS(5)-AGRN, HS(5)-GPC1, HS(5)-GPC2, HS(5)-GPC3, HS(5)-GPC4, HS(5)-GPC5, HS(5)-GPC6, HS(5)-HSPG2, HS(5)-SDC1, HS(5)-SDC2, HS(5)-SDC3, HS(5)-SDC4
  HS(5)-AGRN: with O-xylosyl-L-serine
  HS(5)-GPC1: with O-xylosyl-L-serine
  HS(5)-GPC2: with O-xylosyl-L-serine
  HS(5)-GPC3: with O-xylosyl-L-serine
  HS(5)-GPC4: with O-xylosyl-L-serine
  HS(5)-GPC5: with O-xylosyl-L-serine
  HS(5)-GPC6: with O-xylosyl-L-serine
  HS(5)-HSPG2: with O-xylosyl-L-serine
  HS(5)-SDC1: with O-xylosyl-L-serine
  HS(5)-SDC2: with O-xylosyl-L-serine
  HS(5)-SDC3: with O-xylosyl-L-serine
  HS(5)-SDC4: with O-xylosyl-L-serine
  HS/HPIN-PGs = any of HS(6)-AGRN, HS(6)-GPC1, HS(6)-GPC2, HS(6)-GPC3, HS(6)-GPC4, HS(6)-GPC5, HS(6)-GPC6, HS(6)-HSPG2, HS(6)-SDC1, HS(6)-SDC2, HS(6)-SDC3, HS(6)-SDC4
  HS(6)-AGRN: with O-xylosyl-L-serine
  HS(6)-GPC1: with O-xylosyl-L-serine
  HS(6)-GPC2: with O-xylosyl-L-serine
  HS(6)-GPC3: with O-xylosyl-L-serine
  HS(6)-GPC4: with O-xylosyl-L-serine
  HS(6)-GPC5: with O-xylosyl-L-serine
  HS(6)-GPC6: with O-xylosyl-L-serine
  HS(6)-HSPG2: with O-xylosyl-L-serine
  HS(6)-SDC1: with O-xylosyl-L-serine
  HS(6)-SDC2: with O-xylosyl-L-serine
  HS(6)-SDC3: with O-xylosyl-L-serine
  HS(6)-SDC4: with O-xylosyl-L-serine
PMID: 28671348, 34773381, 38007061, 2322551, 27801970, 12070020, 30578302, 33252728, 8206891, 22707727, 24014022, 27405668, 33684942, 9249003, 33376137, 12384508, 14982929, 3052293, 24127605, 36862974, 23817575, 36746318, 19765210
Next: step 10, step 13
Leads on, in another pathway, to: TFPIα binds FV intermediate and protein S (in Regulation of clotting cascade)

Step 10. FVa intermediate -> FVa
Coagulation factor V (FV, encoded by the F5 gene) circulates in the blood as an inactive procofactor composed of the following domains: A1-A2-B-A3-C1-C2. The B domain maintains FV in its inactive state via an electrostatic interaction between its basic region (BR) and acidic region (AR) (Bos MH & Camire RM, 2012; Camire RM, 2016; Dahlbäck B et al., 2017; Ruben EA et al., 2021; Mohammed BM et al., 2024). Activation of FV involves proteolytic cleavage at Arg737, Arg1046, and Arg1573, releasing the inhibitory B domain, which separates the heavy FV (29–737) and light FV (1574–2224) chains (Monkovic DD & Tracy PB, 1990; Thorelli E et al., 1997; Orfeo T et al., 2004; Toso R & Camire RM 2004; Schuijt TJ et al., 2013; Maag A et al., 2022; reviewed by Camire RM & Bos MHA, 2009). The B domain of FV is cleaved sequentially, generating partially activated FVa intermediate forms that retain the acidic region (AR) (Steen M & Björn Dahlbäck B 2002; Dahlbäck B, 2023). This process begins with cleavage at Arg737 and Arg1046, catalyzed during the initiation phase of coagulation by either activated factor X (FXa) or trace amounts of thrombin. This cleavage removes the N-terminal region of the B domain (FV (738-1046)), disrupting the inhibitory BR-AR interaction, exposing the AR, and enhancing the prothrombinase activity of FV intermediates. At this stage, partially cleaved FV intermediates are procoagulant-active but remain regulated by tissue factor pathway inhibitor α (TFPIα), which prevents full activation of FV, inhibiting its prothrombinase cofactor activity (Wood JP et al., 2013; van Doorn P et al., 2017; Petrillo T et al., 2021; Mohammed BM et al., 2024). The final cleavage at Arg1573 (catalyzed mostly by thrombin) completely removes the B domain, fully converting FV into its activated form, FVa, which exhibits high-affinity binding to FXa (Bunce MW et al., 2013; Bos MHA & Camire RM, 2012; Ruben EA et al., 2021; Mohammed BM et al., 2023, 2024). Meizothrombin, an intermediate in prothrombin (FII) activation, may also convert FV to FVa (Tans G et al., 1994; Orfeo T et al., 2004; reviewed by Camire RM & Bos MHA, 2009). However, cleavage by meizothrombin occurs at a slower rate compared to thrombin (FIIa) due to the covalent linkage of its N-terminal pro-piece, which impairs the function of anion-binding exosite 2 (ABE2), a critical exosite for efficient FV activation (Bradford HN & Krishnaswamy S, 2019).
This Reactome event describes proteolytic cleavage of the FVa intermediate form at Arg1573 catalyzed by trace amounts of thrombin (FIIa) during the initiation of coagulation (Monkovic DD & Tracy PB, 1990; Orfeo T et al., 2004; Corral-Rodríguez MA et al., 2011; Ruben EA et al., 2021; Mohammed BM et al., 2024; reviewed by Camire RM & Bos MHA, 2009). The C-terminal region of the inhibitory B domain, FV (1047-1573), is released from the FV light chain (FV (1574-2224), resulting in the formation of an FVa heterodimer composed of a heavy chain FV (29–737) and a light chain FV (1574–2224). While FXa preferentially cleaves FV at Arg737 and Arg1046, producing FV intermediates during the initiation phase, it may also contribute to FV processing at Arg1573, albeit less efficiently than thrombin (not shown here) (Monkovic DD & Tracy PB, 1990; Thorelli E et al., 1997; Schuijt TJ et al., 2013). Activated FVa binds FXa in the presence of calcium ions to form the prothrombinase complex (FVa:FXa) on the cell surface, where FVa:FXa converts factor II (FII) to thrombin (FIIa) (Mann KG et al., 1988; reviewed by Stoilova-McPhie S, 2021). Lacking the AR, FVa is no longer subject to inhibition by TFPIα, though it remains sensitive to inactivation by activated protein C (APC), which cleaves FVa at Arg334 and Arg534 in the A2 domain (Santamaria S et al., 2017; Petrillo T et al., 2021; Ruben EA et al., 2021).
FVa intermediate → F5(1047-1573) + factor Va
Compartment: extracellular region
Catalysed by: FIIa, serine-type endopeptidase activity (EC 3.4.21.-)
Inhibited by: TFPIα:FV intermediate:PROS1 (active unit: TFPIα)
Where:
  factor Va = complex of Ca2+, F5(29-737), F5(1574-2224)
  TFPIα:FV intermediate:PROS1 = complex of TFPIα, 11xCbxE-PROS1, FVa intermediate
  11xCbxE-PROS1: with L-gamma-carboxyglutamic acid at 77, L-gamma-carboxyglutamic acid at 73, L-gamma-carboxyglutamic acid at 70, L-gamma-carboxyglutamic acid at 67, L-gamma-carboxyglutamic acid at 66, L-gamma-carboxyglutamic acid at 61, L-gamma-carboxyglutamic acid at 60, L-gamma-carboxyglutamic acid at 57, L-gamma-carboxyglutamic acid at 55, L-gamma-carboxyglutamic acid at 48, L-gamma-carboxyglutamic acid at 47
PMID: 28671348, 12163491, 34773381, 2322551, 27801970, 30578302, 9249003, 28420729, 3052293, 36862974, 23817575, 36746318, 38007061, 12070020, 15004010, 33252728, 8206891, 22707727, 24014022, 27405668, 33684942, 33376137, 21555742, 14982929, 24127605, 19765210
Next: step 11

Step 11. factor Va + factor Xa -> Va:Xa complex (prothrombinase)
In the presence of calcium ions (Ca²⁺), factor Va (FVa) and factor Xa (FXa) associate on a membrane surface to form the prothrombinase complex, FVa:FXa. Formation of this complex significantly enhances the proteolytic activity of FXa on prothrombin (FII) (Mann KG et al., 1988; reviewed by Stoilova-McPhie S, 2021). The activation of both FV and FX, as well as the formation of the FVa:FXa complex, are crucial steps in the initiation, amplification, and propagation phases of coagulation. During the initiation phase, zymogen FX associates with the tissue factor (TF):FVIIa complex, which converts FX to FXa on the membrane surfaces of TF-bearing cells, such as fibroblasts and pericytes (Norledge BV et al., 2003; Venkateswarlu D et al., 2003; reviewed in Vadivel K & Bajaj SP, 2012). In the amplification and propagation phases, large amounts of FXa are generated by the FIXa:FVIIIa complex (the tenase complex), which converts FX to FXa on the platelet surface (reviewed by Hoffman M 2003; O'Donnell JS et al., 2019). Activation of procofactor FV is catalyzed by both FXa and trace amounts of thrombin during the initiation phase of coagulation (Monkovic DD & Tracy PB, 1990; Brummel KE et al., 2002; Orfeo T et al., 2004; Schuijt TJ et al., 2013; reviewed by Camire RM & Bos MHA, 2009). Subsequently, large amounts of thrombin produced during the amplification and propagation phases further convert FV to FVa (Corral-Rodríguez MA et al., 2011; reviewed by Hoffman M 2003; O'Donnell JS et al., 2019). Proteolytic cleavage of FV removes the inhibitory B domain, exposing FXa-binding sites within the A2 domain of FV (Steen M et al., 2002, 2008; Kalafatis M & Beck DO, 2002; Gale AJ et al., 2007; Bos MHA & Camire RM, 2012; Bunce MW et al., 2013; Schreuder M et al., 2019; Ruben EA et al., 2021, 2022; Di Cera E 2022). This cleavage, specifically at Arg1573, increases the binding affinity of FVa for FXa with dissociation constant (Kd) value within the nanomolar range (Steen M & Dahlbäck B 2002; Bunce MW et al., 2013; Gantseva AR et al., 2024). Additionally, FVa binding to the protease domain of FXa is believed to optimize the enzyme's catalytic activity and substrate binding (Yang L et al., 2008; Di Cera E 2022; Ruben EA et al., 2022). The presence of negatively charged phospholipid in the membrane greatly facilitates formation of the FVa:FXa complex, a feature that may contribute to FVa:FXa localization (Qureshi SH et al., 2009; Gantseva AR et al., 2024; reviewed by Protty MB et al., 2022), as such phospholipids are normally found on the cytosolic face of the plasma membrane (Devaux PF 1992), but could be exposed to the extracellular space following platelet activation or mechanical injury to endothelial cells. The calcium-dependent binding of FVa to phosphatidylserine (PS)-rich membranes is mediated by the C1 and C2 domains of FVa (Peng W et al., 2005; Majumder R et al., 2008; Ruben EA et al., 2022; Ohkubo YZ et al., 2024), while FXa binds via its Gla domain (Qureshi SH et al., 2009; Muller MP et al., 2017; Paul D & Morrissey JH, 2022; Ruben EA et al., 2022).
factor Xa [extracellular region] + factor Va [extracellular region] → Va:Xa [plasma membrane]
Where:
  Va:Xa = complex of factor Va, FXa
PMID: 18502757, 35427420, 12163491, 1525472, 18457426, 2322551, 34894064, 17553804, 35440201, 31102425, 19378973, 12384508, 12379114, 18587009, 15670043, 30919939, 3052293, 12570161, 22652793, 23817575, 28782177, 14697207, 14750502, 14579355, 36349261, 38766652, 12070020, 33252728, 22707727, 24014022, 33684942, 21555742, 14982929, 39142600, 19765210
Follows, from another pathway: factor V -> factor Va + factor V activation peptide (thrombin catalyst) (in Amplification and propagation of coagulation cascade); activation of factor X by VIIIa:IXa (in Amplification and propagation of coagulation cascade)
Next: step 12

Step 12. FII -> FIIa + FII activation peptide (FVa:FXa catalyst)
Factor Xa (FXa), a cleavage product of coagulation factor X (encoded by the F10 gene), is a vitamin K-dependent glycoprotein able to convert prothrombin (FII) to thrombin (FIIa) during the blood clotting process (Mann KG et al. 1988, 2003; Orfeo T et al. 2004; Stojanovski BM et al., 2024). Calcium ions (Ca2+)-dependent association of FXa with the cofactor FVa on a cell surface greatly increases the ability of FXa to rapidly convert prothrombin (FII) to thrombin (FIIa) (Qureshi SH et al. 2009). The conversion to thrombin entails cleavage at R271 in Lnk3 and R320 in the A chain, along two alternative pathways generating the intermediates prethrombin-2 (cleavage at R271 first) or meizothrombin (cleavage at R320 first) (Krishnaswamy S 2013; Schreuder M et al., 2019; Ruben EA et al., 2022; Di Cera E et al. 2022). An additional autoproteolytic cleavage at R284 produces thrombin. The presence of FVa, in vitro, promotes activation along the meizothrombin pathway. In the absence of FVa, activation proceeds along the prethrombin-2 pathway (Krishnaswamy S 2013; Stojanovski BM et al., 2024).
FXa is a target for direct oral anticoagulant (DOAC) drugs that are direct FXa inhibitors (the so-called 'xabans') and used in the treatment and prevention of thromboembolic disorders (Galanis T et al. 2014). Rivaroxaban (brand name Xarelto) binds to and inhibits both free factor Xa and factor Xa bound in the prothrombinase complex (Va:Xa) (Roehrig S et al. 2005). Rivaroxaban was the first medically approved drug of this class (Abrams PJ & Emerson CR 2009, Misselwitz F et al. 2011). In patients with non-valvular atrial fibrillation, 'xabans' appears to be as effective as warfarin in preventing nonhemorrhagic strokes and embolic events (Patel MR et al. 2011, Gomez-Outes A et al. 2013). The most serious side-effect of rivaroxaban is GI bleeding, and with there being no antidote for rivaroxaban, bleeding events can be difficult to manage (Siegal D et al. 2014). Other 'xabans' such as apixaban (Bhanwra S & Ahluwalia K 2014), edoxaban (Minor C et al. 2015), eribaxaban (Bondarenko M et al. 2013) and betrixaban (Zhang P et al. 2009) share a similar mechanism of action to rivaroxaban (Nutescu EA et al. 2016). Unlike warfarin, the 'xabans' exhibit a predictable dose response and do not require routine coagulation monitoring.
10xCbxE-F2 → FIIa + 10xCbxE-F2(44-327)
Compartment: extracellular region
Catalysed by: Va:Xa [plasma membrane], serine-type endopeptidase activity (EC 3.4.21.-)
Inhibited by: Va:Xa:Factor Xa inhibitors [plasma membrane]
Where:
  Va:Xa:Factor Xa inhibitors = complex of Factor Xa inhibitors, Va:Xa
PMID: 24385535, 25855704, 23683607, 25352938, 35427420, 38963494, 24455237, 36349261, 12524220, 23809130, 31102425, 19170587, 16161994, 24554904, 19378973, 19297154, 21434944, 14982929, 3052293, 26780737, 21830957
Leads on, in another pathway, to: factor VIII:von Willibrand factor multimer -> factor VIIIa + factor VIIIa B A3 acidic polypeptide + von Willibrand factor multimer (in Amplification and propagation of coagulation cascade); factor XIII -> factor XIII cleaved tetramer + 2 factor XIII A activation peptides (in Fibrin formation); activated thrombin (factor IIa) + thrombomodulin -> activated thrombin:thrombomodulin (in Regulation of clotting cascade); activated thrombin (factor IIa) + SERPINC1:HS -> thrombin:SERPINC1:HS (in Regulation of clotting cascade); factor XI:platelet glycoprotein (GP) Ib:IX:V complex -> factor XIa:platelet glycoprotein (GP) Ib:IX:V complex (thrombin catalyst) (in Amplification and propagation of coagulation cascade); fibrinogen -> fibrin monomer + 2 fibrinopeptide A + 2 fibrinopeptide B (in Fibrin formation); factor V -> factor Va + factor V activation peptide (thrombin catalyst) (in Amplification and propagation of coagulation cascade); F8 variant is not cleaved by thrombin (in Defective F8 cleavage by thrombin)